Regulated entity: Ossification
Type: phenotype
Organism: Homo sapiens
Identifier: SIGNOR-PH74

Curated causal relations that act on it:
GDF5 (Growth/differentiation factor 5) up-regulates Ossification (phenotype) (indirect).
  Evidence (PMID 21976273; Homo sapiens): Growth and differentiation factor 5 (GDF5), a member of the bone morphogenetic protein (BMP) family, is essential for cartilage, bone, and joint formation.